N-acylsphingosine 1-phosphate (Homo sapiens): relations recorded in HumanCyc
These relations were computed from reaction records, so a cited paper may support only one of the underlying steps.

N-acylsphingosine 1-phosphate is produced from ceramide.